# Prednisolone sodium phosphate (JP19/USP)
KEGG drug D00981
Also called: Pediapred (TN)

Properties:
- Formula: C21H27O8P. 2Na
- Exact mass: 484.1239
- Mol weight: 484.39

Efficacy:
- Anti-inflammatory, Glucocorticoid receptor agonist

Diseases:
- Atopic dermatitis
- Allergic rhinitis
- Bullous dermatitis herpetiformis
- Contact dermatitis
- Mycosis fungoides
- Pemphigus
- Severe erythema multiforme
- Stevens-Johnson syndrome
- Congenital adrenal hyperplasia
- Primary or secondary adrenocortical insufficiency
- Crohn's disease
- Ulcerative colitis
- Acquired (autoimmune) hemolytic anemia
- Diamond-Blackfan anemia
- Pure red cell aplasia
- Multiple sclerosis
- Acute or chronic solid organ rejection
- Chronic obstructive pulmonary disease
- Allergic bronchopulmonary aspergillosis
- Asthma
- Pulmonary tuberculosis
- Hypersensitivity pneumonitis
- Idiopathic bronchiolitis obliterans
- Idiopathic pulmonary fibrosis
- Pneumocystis carinii pneumonia
- Nephrotic syndrome
- Ankylosing spondylitis
- Dermatomyositis and polymyositis
- Polymyalgia rheumatica
- Temporal arteritis
- Psoriatic arthritis
- Relapsing polychondritis
- Rheumatoid arthritis
- Juvenile rheumatoid arthritis
- Sjogren's Syndrome
- Systemic lupus erythematosus
- Trichinosis with neurologic or myocardial involvement

Targets:
- NR3C1 (GR)

Pathways of the targets:
- Neuroactive ligand-receptor interaction (hsa04080)

Class:
- Anti-inflammatory
- DG01955  Corticosteroid
- DG02068  Glucocorticoid

Products:
- PREDNISOLONE SODIUM PHOSPHATE (A-S Medication Solutions), PREDNISOLONE SODIUM PHOSPHATE (A-S Medication Solutions), PREDNISOLONE SODIUM PHOSPHATE (Amneal Pharmaceuticals LLC), PREDNISOLONE SODIUM PHOSPHATE (Atlantic Biologicals Corps.), PREDNISOLONE SODIUM PHOSPHATE (Bausch & Lomb Incorporated), PREDNISOLONE SODIUM PHOSPHATE ORAL SOLUTION (BioComp Pharma), PREDNISOLONE SODIUM PHOSPHATE (Chartwell RX), PREDNISOLONE SODIUM PHOSPHATE (Edenbridge Pharmaceuticals), PREDNISOLONE SODIUM PHOSPHATE (Hi-Tech Pharmacal), PREDNISOLONE SODIUM PHOSPHATE (Lohxa), PREDNISOLONE SODIUM PHOSPHATE ORAL SOLUTION (Mission Pharmacal Company), PREDNISOLONE SODIUM PHOSPHATE (Morton Grove Pharmaceuticals), PREDNISOLONE SODIUM PHOSPHATE (PINNACLE PHARMA LLC), PREDNISOLONE SODIUM PHOSPHATE (Pharmaceutical Associates), PREDNISOLONE SODIUM PHOSPHATE (Pharmaceutical Associates), PREDNISOLONE SODIUM PHOSPHATE (Pharmaceutical Associates), PREDNISOLONE SODIUM PHOSPHATE (Pharmaceutical Associates), PREDNISOLONE SODIUM PHOSPHATE (Prasco Laboratories), PREDNISOLONE SODIUM PHOSPHATE (Preferred Pharmaceuticals), PREDNISOLONE SODIUM PHOSPHATE (Proficient Rx LP), PREDNISOLONE SODIUM PHOSPHATE (RedPharm Drug)

Classification:
- Anatomical Therapeutic Chemical (ATC) classification > A ALIMENTARY TRACT AND METABOLISM > A01 STOMATOLOGICAL PREPARATIONS > A01A STOMATOLOGICAL PREPARATIONS > A01AC Corticosteroids for local oral treatment > A01AC04 Prednisolone
- Anatomical Therapeutic Chemical (ATC) classification > A ALIMENTARY TRACT AND METABOLISM > A07 ANTIDIARRHEALS, INTESTINAL ANTIINFLAMMATORY/ANTIINFECTIVE AGENTS > A07E INTESTINAL ANTIINFLAMMATORY AGENTS > A07EA Corticosteroids acting locally > A07EA01 Prednisolone
- Anatomical Therapeutic Chemical (ATC) classification > C CARDIOVASCULAR SYSTEM > C05 VASOPROTECTIVES > C05A AGENTS FOR TREATMENT OF HEMORRHOIDS AND ANAL FISSURES FOR TOPICAL USE > C05AA Corticosteroids > C05AA04 Prednisolone
- Anatomical Therapeutic Chemical (ATC) classification > D DERMATOLOGICALS > D07 CORTICOSTEROIDS, DERMATOLOGICAL PREPARATIONS > D07A CORTICOSTEROIDS, PLAIN > D07AA Corticosteroids, weak (group I) > D07AA03 Prednisolone
- Anatomical Therapeutic Chemical (ATC) classification > D DERMATOLOGICALS > D07 CORTICOSTEROIDS, DERMATOLOGICAL PREPARATIONS > D07X CORTICOSTEROIDS, OTHER COMBINATIONS > D07XA Corticosteroids, weak, other combinations > D07XA02 Prednisolone
- Anatomical Therapeutic Chemical (ATC) classification > H SYSTEMIC HORMONAL PREPARATIONS, EXCL. SEX HORMONES AND INSULINS > H02 CORTICOSTEROIDS FOR SYSTEMIC USE > H02A CORTICOSTEROIDS FOR SYSTEMIC USE, PLAIN > H02AB Glucocorticoids > H02AB06 Prednisolone
- Anatomical Therapeutic Chemical (ATC) classification > R RESPIRATORY SYSTEM > R01 NASAL PREPARATIONS > R01A DECONGESTANTS AND OTHER NASAL PREPARATIONS FOR TOPICAL USE > R01AD Corticosteroids > R01AD02 Prednisolone
- Anatomical Therapeutic Chemical (ATC) classification > S SENSORY ORGANS > S01 OPHTHALMOLOGICALS > S01B ANTIINFLAMMATORY AGENTS > S01BA Corticosteroids, plain > S01BA04 Prednisolone
- Anatomical Therapeutic Chemical (ATC) classification > S SENSORY ORGANS > S01 OPHTHALMOLOGICALS > S01C ANTIINFLAMMATORY AGENTS AND ANTIINFECTIVES IN COMBINATION > S01CB Corticosteroids/antiinfectives/mydriatics in combination > S01CB02 Prednisolone
- Anatomical Therapeutic Chemical (ATC) classification > S SENSORY ORGANS > S02 OTOLOGICALS > S02B CORTICOSTEROIDS > S02BA Corticosteroids > S02BA03 Prednisolone
- Anatomical Therapeutic Chemical (ATC) classification > S SENSORY ORGANS > S03 OPHTHALMOLOGICAL AND OTOLOGICAL PREPARATIONS > S03B CORTICOSTEROIDS > S03BA Corticosteroids > S03BA02 Prednisolone
- USP drug classification > Hormonal Agents, Stimulant/Replacement/Modifying (Adrenal) > Prednisolone
- USP drug classification > Inflammatory Bowel Disease Agents > Glucocorticoids > Prednisolone
- USP drug classification > Ophthalmic Agents > Ophthalmic Anti-inflammatories > Glucocorticoids, Ophthalmic > Prednisolone
- Therapeutic category of drugs in Japan > 2  Agents affecting individual organs > 24  Hormones > 245  Adrenal hormone preparations > 2456  Prednisolones
- Drug groups > Anti-inflammatory > DG01955  Corticosteroid > DG02068  Glucocorticoid > DG00093  Prednisolone
- Drug classes > Anti-inflammatory > DG01955  Corticosteroid
- Target-based classification of drugs > Nuclear receptors > Estrogen like receptors > 3-Ketosteroid receptor > NR3C1 (GR)
- Drugs listed in the Japanese Pharmacopoeia > Chemicals

Comment:
- Therapeutic category: 2456
- ATC code: A01AC04 A07EA01 C05AA04 D07AA03 D07XA02 H02AB06 R01AD02 S01BA04 S01CB02 S02BA03 S03BA02
- Chemical structure group: DG00093
- Product (DG00093): D00472<JP/US> D00980<JP/US> D00981<US> D01239<JP> D03301<JP>
- Product (mixture): D11699<US>

Cross-references:
- CAS: 125-02-0
- PubChem: 7848044
- ChEBI: 8379
- LigandBox: D00981
- NIKKAJI: J5.364C
